MNXR192366: aminocyclopropanecarboxylate oxidase

Reaction: L-dehydroascorbate + CO2 + hydrogen cyanide + ethene + 2 H2O = 1-aminocyclopropane-1-carboxylate + L-ascorbate + O2
Mass and charge balanced.
Compounds:
- L-dehydroascorbate (MNXM1108063; chebi:58539), C6H5O6, charge -1, SMILES O=C1O[C-]([C@@H](O)CO)C(=O)C1=O
- CO2 (MNXM13; chebi:16526), CO2, charge 0, SMILES O=C=O
- hydrogen cyanide (MNXM727657; chebi:18407), CHN, charge 0, SMILES [H]C#N
- ethene (MNXM740127; chebi:18153), C2H4, charge 0, SMILES C=C
- H2O (WATER; mnx:WATER), H2O, charge 0, SMILES [H]O[H]
- 1-aminocyclopropane-1-carboxylate (MNXM1128; chebi:58360), C4H7NO2, charge 0, SMILES [NH3+]C1(C(=O)[O-])CC1
- L-ascorbate (MNXM727871; chebi:38290), C6H7O6, charge -1, SMILES O=C1O[C@H]([C@@H](O)CO)C([O-])=C1O
- O2 (MNXM735438; chebi:15379), O2, charge 0, SMILES O=O
EC numbers: 1.14.17.4 (aminocyclopropanecarboxylate oxidase)

The same reaction in each source database:
- MetaCyc ETHYL-RXN: L-ascorbate + 1-aminocyclopropane-1-carboxylate + dioxygen => 2 H2O + ethene + dehydroascorbate + hydrogen cyanide + CO2
- Rhea 23640: 1-aminocyclopropane-1-carboxylate + L-ascorbate + O2 = ethene + L-dehydroascorbate + hydrogen cyanide + CO2 + 2 H2O
